RHNO1 (chromosome 12 open reading frame 32)
Signalling relations curated in SPIKE. Organism: Homo sapiens.

Upstream: ATM regulates (effect not stated) RHNO1 by phosphorylation [Matsuoka 2007, PMID 17525332]